N-4-aminobutylidene-enzyme-lysine (cpd27553) in ModelSEED biochemistry

formula C10H22N3OR2, charge 3; SMILES *[NH2+][C@@H](CCCC/[NH+]=C\CCC[NH3+])C(*)=O

Synonyms: a [deoxyhypusine synthase]-N-(4-aminobutylidene)-lysine; an N-(4-aminobutylidene)-[enzyme]-lysine

MetaCyc N-4-aminobutylidene-enzyme-lysine

Formed in:
- Dehydrospermidine + Protein-L-lysine <=> 1,3-Propanediamine + N-4-aminobutylidene-enzyme-lysine (rxn23657)
- Dehydrospermidine + BCCP-monomers <=> 1,3-Propanediamine + N-4-aminobutylidene-enzyme-lysine (rxn42141)
Consumed in:
- EIF5A-LYSINE + N-4-aminobutylidene-enzyme-lysine <=> N-4-aminobutylidene-eIF5A-lysine + Protein-L-lysine (rxn23658)
- EIF5A-LYSINE + N-4-aminobutylidene-enzyme-lysine <=> BCCP-monomers + N-4-aminobutylidene-eIF5A-lysine (rxn41461)